MNXR189398: 3-hydroxycyclohexanone dehydrogenase

Reaction: AH2 (MNXM1105763) + cyclohexane-1,3-dione (MNXM1368813) = A (MNXM35) + 3-hydroxycyclohexanone (MNXM4338)
Not balanced or not checked.
EC numbers: 1.1.99.26 (3-hydroxycyclohexanone dehydrogenase)

The same reaction in each source database:
- Rhea 15905: 3-hydroxycyclohexanone + A = cyclohexane-1,3-dione + AH2
